P-(S)-hydroxymandelonitrile lyase (EC 4.1.2.11): catalytic mechanism

Hydroxynitrile lyases (HNLs) constitute a diverse family of enzymes that catalyse the stereospecific cleavage of a wide range of cyanohydrins into aldehydes or ketones and hydrogen cyanide from injured tissues. It is also involved in the catabolism of the cyanogenic glycoside dhurrin. The release of HCN is a common defense of food plants against herbivores. The HNL of Sorghum bicolor (SbHNL) has no similarity to other HNLs except in function. This protein is a member of the Alpha/Beta hydrolase fold superfamily.
Reference protein: P-(S)-hydroxymandelonitrile lyase,  (P52708) of Sorghum bicolor (Sorghum) (Sorghum vulgare)
Reaction: (S)-4-hydroxymandelonitrile (CHEBI:16660) => 4-hydroxybenzaldehyde (CHEBI:17597) + hydrogen cyanide (CHEBI:18407)

Catalytic residues:
- Trp325 (Trp270 in PDB 1gxs chain A, CATH 3.40.50.1820), C-term: proton shuttle (general acid/base)
- Ser213 (Ser158 in PDB 1gxs chain A, CATH 3.40.50.1820): electrostatic stabiliser, modifies pKa

Mechanism proposal 1 (rating 3 of 3): The mechanism has been proposed to be E2 elimination of HCN from the hydroxynitrile group by: Deprotonation of the substrate hydroxy group (activated by hydrogen bonding with Ser 158) by the carboxylate group of the C-terminal Trp 270, with concurrent formation of the C=O double bond and loss of cyanide. Proton transfer from Trp 270 to cyanide via an active site water molecule.
Step 1. 
References: Crystal structure of hydroxynitrile lyase from Sorghum bicolor in complex with the inhibitor benzoic acid: a novel cyanogenic enzyme. (PMID:12356304)
